NKAIN4 (Homo sapiens): relations recorded in Comparative Toxicogenomics Database
Pathway Commons computed the links between genes from records about chemicals. Many just mean that two genes share a chemical or a treatment in the cited papers.

NKAIN4 has its expression controlled by NOG [PMID 27188386].
NKAIN4 is affected by Aflatoxin B2 alpha [PMID 30157460]; acrylamide [PMID 32763439]; aflatoxin B1 [PMID 30157460]; benzo[a]pyrene [PMID 27901495]; benzo[e]pyrene [PMID 30157460]; butanal [PMID 26079696]; dioxygen [PMID 24236059]; dorsomorphin [PMID 27188386]; methapyrilene [PMID 30157460]; methotrexate [PMID 24449571]; methylmercury chloride [PMID 28001369]; sodium arsenite [PMID 29301061]; trichostatin A [PMID 24935251, 26272509, 27188386]; valproic acid [PMID 17963808, 23179753, 24383497, 25979313, 26272509, 27188386 and 1 more]; vorinostat [PMID 26272509, 27188386].